Phosphatidyl inositol phosphate pathway
Homo sapiens pathway, WikiPathways WP5411
Classified as: phosphatidylcholine metabolic pathway; phosphoinositide metabolic pathway; glycerophospholipid metabolic pathway

Phosphatidyl inositol pathway- synthesis and degradation of PI and PI-phospatephospholipids

Interactions:
- 1,2-diacyl-sn-glycero-3-phospho-(1'-myo-inositol) (PI) => PIP[4'] (catalysed by (PI4KA, PI4K2B, PI4K2A, PI4KB); Rhea 19878; EC:2.7.1.67)
- 1,2-diacyl-sn-glycero-3-phospho-(1'-myo-inositol) (PI) => PIP[3'] (catalysed by (PIK3C3 (PIK3CB), PIK3C2A, PIK3C2G, PIK3C2B); Rhea 12710; EC:2.7.1.137)
- PIP[4'] => 1,2-diacyl-sn-glycero-3-phospho-(1'-myo-inositol) (PI) (catalysed by SACM1L; Rhea 55653)
- PIP[4'] => PIP2[4',5'] (catalysed by (PIP5K1B, PIP5K1C, PIP5K1A); Rhea 14426; EC:2.7.1.68)
- PIP2[4',5'] => PIP[4'] (catalysed by (FIG4, OCRL, INPP5E, INPP5K, INPP5D); Rhea 22765; EC:3.1.3.36)
- PIP2[4',5'] => PIP[5'] (catalysed by (PIP4P2, PIP4P1); Rhea 25674; EC:3.1.3.78)
- PIP2[4',5'] => DG (catalysed by (PLCB1, PLCB3, PLCE1, PLCG1, PLCB4, PLCD4, PLCB2, PLCG2, PLCD3, PLCD1); Rhea 33180; EC:3.1.4.11)
- PIP2[4',5'] => PIP3[3',4',5'] (catalysed by (IPMK, PIK3CG, PIK3CA, PIK3CB, PIK3CD); Rhea 21293; EC:2.7.1.153)
- PIP[5'] => PIP2[4',5'] (catalysed by (PIP4K2C, PIP4K2B, PIP4K2A); Rhea 12281; EC:2.7.1.149)
- PIP3[3',4',5'] => PIP2[4',5'] (catalysed by (TPTE2, PTEN); Rhea 25018; EC:3.1.3.67)
- PIP3[3',4',5'] => PIP2[3'4'] (catalysed by (INPP5K, INPP5D, FIG4, OCRL, INPP5E); Rhea 25529; EC:3.1.3.86)
- PIP2[3'4'] => PIP[4'] (catalysed by PTEN)
- PIP2[3'4'] => PIP[3'] (catalysed by (INPP4B, INPP4A); Rhea 17194; EC:3.1.3.66)
- PIP[3'] => 1,2-diacyl-sn-glycero-3-phospho-(1'-myo-inositol) (PI) (catalysed by SACM1L; Rhea 12317; EC:3.1.3.64)
- PIP[3'] => PIP2[3',5'] (catalysed by PIKFYVE; Rhea 13610; EC:2.7.1.150)
- PIP2[3',5'] => PIP[3'] (catalysed by (FIG4, INPP5E); Rhea 32956)
- PIP2[3',5'] => PIP[5'] (catalysed by (MTM1, MTMR1, MTMR6, MTMR8, MTMR2); Rhea 39020; EC:3.1.3.95)

Genes and proteins (46): PLCB1, TPTE2, INPP5K, PI4KA, INPP4B, MTM1, MTMR1, PLCB3, PIP5K1B, MTMR6, PLCE1, PLCG1, PIK3CB, PIP4K2C, INPP5D, PI4K2B, MTMR8, PIK3C2A, PLCB4, PLCD4, PIP4P2, PIKFYVE, PIP4P1, PLCB2, PLCG2, PIK3C2G, MTMR2, PLCD3, PIP4K2B, PIK3C2B, IPMK, PIP4K2A, SACM1L, PI4K2A, PLCD1, INPP4A, PTEN, PI4KB, FIG4, PIP5K1C, PIP5K1A, PIK3CG, PIK3CA, PIK3CD, OCRL, INPP5E

Metabolites: PIP2[3'4'], PIP[5'], DG, PIP[3'], PIP2[3',5'], PIP3[3',4',5'], 1,2-diacyl-sn-glycero-3-phospho-(1'-myo-inositol) (PI), PIP2[4',5'], PIP[4']

Literature for components:
- 1,2-diacyl-sn-glycero-3-phospho-(1'-myo-inositol) (PI): PMID 2988417, 2163656, 2143679, 1362247
- PIP2[4',5']: PMID 22981911, 22374091, 20559679, 20178759, 19324408, 17928411, 17412762, 15922587, 11740936, 10358924
References:
- Graham TR et al. (2011) Coordination of Golgi functions by phosphatidylinositol 4-kinases. Trends Cell Biol. PMID 21282087
- Heilmeyer LM Jr et al. (2003) Mammalian phosphatidylinositol 4-kinases. IUBMB Life. PMID 12749687
- Sinha RK et al. (2007) Type II phosphatidylinositol 4-kinase(s) in cell signaling cascades. Indian J Biochem Biophys. PMID 18341203
- Large WA et al. (2009) Role of phosphoinositol 4,5-bisphosphate and diacylglycerol in regulating native TRPC channel proteins in vascular smooth muscle. Cell Calcium. PMID 19324408
- Hirasawa K et al. (1985) Phosphatidylinositol turnover in receptor mechanism and signal transduction. Annu Rev Pharmacol Toxicol. PMID 2988417
- Insall RH et al. (2001) PIP3, PIP2, and cell movement--similar messages, different meanings? Dev Cell. PMID 11740936
- Suh BC et al. (2005) Regulation of ion channels by phosphatidylinositol 4,5-bisphosphate. Curr Opin Neurobiol. PMID 15922587
- Thomas JR et al. (1990) Structure, biosynthesis, and function of glycosylphosphatidylinositols. Biochemistry. PMID 2143679
- Nakagawa Y et al. (1989) The metabolism of glycerophospholipid and its regulation in monocytes and macrophages. Prog Lipid Res. PMID 2694177
- Arienti G et al. (1981) Glycerophospholipid metabolism in neuronal and glial cell-enriched fractions. Neurochem Res. PMID 7301041
- Meyers RE et al. (1998) Phosphatidylinositol 4-kinases. Assays and product analysis. Methods Mol Biol. PMID 10427554
- Gupta CM et al. (1977) Glycerophospholipid synthesis: improved general method and new analogs containing photoactivable groups. Proc Natl Acad Sci U S A. PMID 270675
- Clayton EL et al. (2013) Phosphatidylinositol 4-kinases and PI4P metabolism in the nervous system: roles in psychiatric and neurological diseases. Mol Neurobiol. PMID 23054682
- Huang CL (2007) Complex roles of PIP2 in the regulation of ion channels and transporters. Am J Physiol Renal Physiol. PMID 17928411
- Zhang L et al. (2012) Phosphatidylinositol 4, 5 bisphosphate and the actin cytoskeleton. Subcell Biochem. PMID 22374091
- Divecha N (2010) Lipid kinases: charging PtdIns(4,5)P2 synthesis. Curr Biol. PMID 20178759
- Delage E et al. (2013) Signal transduction pathways involving phosphatidylinositol 4-phosphate and phosphatidylinositol 4,5-bisphosphate: convergences and divergences among eukaryotic kingdoms. Prog Lipid Res. PMID 22981911
- Gamper N et al. (2007) Target-specific PIP(2) signalling: how might it work? J Physiol. PMID 17412762
- Holmsen H et al. (1992) Glycerophospholipid metabolism: back to the future. Thromb Res. PMID 1329260
- Takenawa T et al. (1999) Regulation of phosphatidylinositol 4,5-bisphosphate levels and its roles in cytoskeletal re-organization and malignant transformation. Chem Phys Lipids. PMID 10358924
- Gehrmann T et al. (1998) Phosphatidylinositol 4-kinases. Eur J Biochem. PMID 9654085
- Downes CP et al. (1990) Inositol lipids and phosphates. Curr Opin Cell Biol. PMID 2163656
- Rameh LE et al. (1997) A new pathway for synthesis of phosphatidylinositol-4,5-bisphosphate. Nature. PMID 9367159
- Lamers JM et al. (1992) Occurrence and functions of the phosphatidylinositol cycle in the myocardium. Mol Cell Biochem. PMID 1362247
- Kwiatkowska K (2010) One lipid, multiple functions: how various pools of PI(4,5)P(2) are created in the plasma membrane. Cell Mol Life Sci. PMID 20559679
- Balla T (1998) Phosphatidylinositol 4-kinases. Biochim Biophys Acta. PMID 9838049